Microglial Adenosine Receptors: From Preconditioning to Modulating the M1/M2 Balance in Activated Cells
Microglial Adenosine Receptors: From Preconditioning to Modulating the M1/M2 Balance in Activated Cells. Rafael Franco, et al. Cells. 2021 May;10(5):1124. PMC8148598, F1

Cell surface GPCRs and the pCREB pathway of transcription regulation of genes producing anti-inflammatory mediators in microglia. Gs-coupled GPCR activation increases cAMP production, activates protein kinase A (PKA), and phosphorylates the cAMP response element-binding (CREB) that induces the transcription of genes related to anti-inflammatory processes. Conversely, Gi-coupled GPCR activation leads to inactivation of the p-CREB pathway. Green color means activation/potentiation and red color means deactivation/blockade.

Text mining of the figure suggests these Mus musculus genes: gs, Gs, ac
